# Achondrogenesis type IA
KEGG disease H00678
Also called: Achondrogenesis, Houston-Harris type
Category: Congenital malformation

Achondrogenesis type IA is an extremely rare neonatal lethal chondrodysplasia. The disorder shows poorly ossified vertebral bodies/skull and completely lacked columnar-zone of the growth plate cartilage. Retention of fibrillar material within the rough endoplasmic reticulum is caused by mutated TRIP11 encoding Golgi-associated microtubule-binding protein 210 in the Golgi apparatus.

Genes
- TRIP11 (thyroid hormone receptor interactor 11)

Classification
- Human diseases in ICD-11 classification > 20 Developmental anomalies > Multiple developmental anomalies or syndromes > LD24  Syndromes with skeletal anomalies as a major feature

Cross-references
- ICD-11: LD24.50
- MeSH: C536015
- OMIM: 200600

References
- Freeze HH. Achondrogenesis type 1A--from mouse to human. N Engl J Med 362:266-7 (2010) doi:10.1056/NEJMe0911455
- Smits P et al. Lethal skeletal dysplasia in mice and humans lacking the golgin GMAP-210. N Engl J Med 362:206-16 (2010) doi:10.1056/NEJMoa0900158
- Aigner T et al. Achondrogenesis Type IA (Houston-Harris): a still-unresolved molecular phenotype. Pediatr Dev Pathol 10:328-34 (2007) doi:10.2350/06-07-0134.1
